MNXR158682: HMR 3396

Reaction: 7 NADH (MNXM10) + 7 acetyl-CoA (MNXM1104266) + 6 FADH2 (MNXM1105762) + propanoyl-CoA (MNXM1364266) + 19 H(+) (MNXM1) = 10Z-heptadecenoyl-CoA (MNXM1104006) + 6 FAD (MNXM1364149) + 7 CoA (MNXM727276) + 7 NAD(+) (MNXM8) + 7 H2O (WATER)
Mass and charge balanced.

The same reaction in each source database:
- BiGG HMR_3396 (HMR 3396): 7 Acetyl-CoA + 6 Flavin adenine dinucleotide reduced + 7 H+ + 7 Nicotinamide adenine dinucleotide - reduced + Propanoyl-CoA = 7 Coenzyme A + 6 Flavin adenine dinucleotide oxidized + 7 H2O H2O + 7 Nicotinamide adenine dinucleotide + 10Z-Heptadecenoyl Coenzyme A
- VMH HMR_3396: 7 Water + 7 Nicotinamide adenine dinucleotide + 7 Coenzyme A + 6 Flavin adenine dinucleotide oxidized + 10Z-Heptadecenoyl Coenzyme A => 7 h + 7 Nicotinamide adenine dinucleotide - reduced + 7 Acetyl-CoA + Propanoyl-CoA + 6 Flavin adenine dinucleotide reduced
